Pathway: glycerol degradation via glycerol kinase pathway
Organism: Bacillus cereus (strain ATCC 10987 / NRS 248)

Class: Polyol metabolism

Sub-pathway: sn-glycerol 3-phosphate from glycerol
Step 1 of 1: Glycerol kinase, gene glpK (BCE_1125), UniProt Q73CE0, EC 2.7.1.30
  glycerol + ATP = sn-glycerol 3-phosphate + ADP + H(+) [RHEA:21644]
  Regulation: Activated by phosphorylation and inhibited by fructose 1,6-bisphosphate (FBP).
  Evidence for the pathway: by sequence model
